Curated chemical-gene interactions, Comparative Toxicogenomics Database (part 49 of 110)
Organism: Homo sapiens

- [NOG protein co-treated with Phenylmercuric Acetate co-treated with the compound co-treated with 4-(5-benzo(1,3)dioxol-5-yl-4-pyridin-2-yl-1H-imidazol-2-yl)benzamide] results in increased expression of KLHL21 mRNA (PMID 27188386)
- [NOG protein co-treated with trichostatin A co-treated with the compound co-treated with 4-(5-benzo(1,3)dioxol-5-yl-4-pyridin-2-yl-1H-imidazol-2-yl)benzamide] results in increased expression of KLHL21 mRNA (PMID 27188386)
- [NOG protein co-treated with Valproic Acid co-treated with the compound co-treated with 4-(5-benzo(1,3)dioxol-5-yl-4-pyridin-2-yl-1H-imidazol-2-yl)benzamide] results in increased expression of KLHL21 mRNA (PMID 27188386)
- [NOG protein co-treated with Phenylmercuric Acetate co-treated with the compound co-treated with 4-(5-benzo(1,3)dioxol-5-yl-4-pyridin-2-yl-1H-imidazol-2-yl)benzamide] results in decreased expression of KLHL23 mRNA (PMID 27188386)
- [NOG protein co-treated with trichostatin A co-treated with the compound co-treated with 4-(5-benzo(1,3)dioxol-5-yl-4-pyridin-2-yl-1H-imidazol-2-yl)benzamide] results in decreased expression of KLHL23 mRNA (PMID 27188386)
- [NOG protein co-treated with trichostatin A co-treated with the compound co-treated with 4-(5-benzo(1,3)dioxol-5-yl-4-pyridin-2-yl-1H-imidazol-2-yl)benzamide] results in decreased expression of KLHL24 mRNA (PMID 27188386)
- [NOG protein co-treated with Valproic Acid co-treated with the compound co-treated with 4-(5-benzo(1,3)dioxol-5-yl-4-pyridin-2-yl-1H-imidazol-2-yl)benzamide] results in decreased expression of KLHL24 mRNA (PMID 27188386)
- [NOG protein co-treated with p-Chloromercuribenzoic Acid co-treated with the compound co-treated with 4-(5-benzo(1,3)dioxol-5-yl-4-pyridin-2-yl-1H-imidazol-2-yl)benzamide] results in decreased expression of KLHL29 mRNA (PMID 27188386)
- [NOG protein co-treated with Valproic Acid co-treated with the compound co-treated with 4-(5-benzo(1,3)dioxol-5-yl-4-pyridin-2-yl-1H-imidazol-2-yl)benzamide] results in increased expression of KLHL29 mRNA (PMID 27188386)
- [NOG protein co-treated with mercuric bromide co-treated with the compound co-treated with 4-(5-benzo(1,3)dioxol-5-yl-4-pyridin-2-yl-1H-imidazol-2-yl)benzamide] results in increased expression of KLHL4 mRNA (PMID 27188386)
- [NOG protein co-treated with Phenylmercuric Acetate co-treated with the compound co-treated with 4-(5-benzo(1,3)dioxol-5-yl-4-pyridin-2-yl-1H-imidazol-2-yl)benzamide] results in increased expression of KLHL4 mRNA (PMID 27188386)
- [NOG protein co-treated with Valproic Acid co-treated with the compound co-treated with 4-(5-benzo(1,3)dioxol-5-yl-4-pyridin-2-yl-1H-imidazol-2-yl)benzamide] results in increased expression of KLHL4 mRNA (PMID 27188386)
- [NOG protein co-treated with Valproic Acid co-treated with the compound co-treated with 4-(5-benzo(1,3)dioxol-5-yl-4-pyridin-2-yl-1H-imidazol-2-yl)benzamide] results in increased expression of KLHL41 mRNA (PMID 27188386)
- [NOG protein co-treated with Vorinostat co-treated with the compound co-treated with 4-(5-benzo(1,3)dioxol-5-yl-4-pyridin-2-yl-1H-imidazol-2-yl)benzamide] results in increased expression of KLHL41 mRNA (PMID 27188386)
- [NOG protein co-treated with mercuric bromide co-treated with the compound co-treated with 4-(5-benzo(1,3)dioxol-5-yl-4-pyridin-2-yl-1H-imidazol-2-yl)benzamide] results in decreased expression of KLHL5 mRNA (PMID 27188386)
- [NOG protein co-treated with p-Chloromercuribenzoic Acid co-treated with the compound co-treated with 4-(5-benzo(1,3)dioxol-5-yl-4-pyridin-2-yl-1H-imidazol-2-yl)benzamide] results in decreased expression of KLHL5 mRNA (PMID 27188386)
- [NOG protein co-treated with Phenylmercuric Acetate co-treated with the compound co-treated with 4-(5-benzo(1,3)dioxol-5-yl-4-pyridin-2-yl-1H-imidazol-2-yl)benzamide] results in increased expression of KLHL5 mRNA (PMID 27188386)
- [NOG protein co-treated with trichostatin A co-treated with the compound co-treated with 4-(5-benzo(1,3)dioxol-5-yl-4-pyridin-2-yl-1H-imidazol-2-yl)benzamide] results in decreased expression of KLHL7 mRNA (PMID 27188386)
- [NOG protein co-treated with entinostat co-treated with the compound co-treated with 4-(5-benzo(1,3)dioxol-5-yl-4-pyridin-2-yl-1H-imidazol-2-yl)benzamide] results in increased expression of KLK10 mRNA (PMID 27188386)
- [NOG protein co-treated with Phenylmercuric Acetate co-treated with the compound co-treated with 4-(5-benzo(1,3)dioxol-5-yl-4-pyridin-2-yl-1H-imidazol-2-yl)benzamide] results in decreased expression of KLK10 mRNA (PMID 27188386)
- [NOG protein co-treated with entinostat co-treated with the compound co-treated with 4-(5-benzo(1,3)dioxol-5-yl-4-pyridin-2-yl-1H-imidazol-2-yl)benzamide] results in increased expression of KLK8 mRNA (PMID 27188386)
- [NOG protein co-treated with mercuric bromide co-treated with the compound co-treated with 4-(5-benzo(1,3)dioxol-5-yl-4-pyridin-2-yl-1H-imidazol-2-yl)benzamide] results in decreased expression of KLK8 mRNA (PMID 27188386)
- [NOG protein co-treated with Panobinostat co-treated with the compound co-treated with 4-(5-benzo(1,3)dioxol-5-yl-4-pyridin-2-yl-1H-imidazol-2-yl)benzamide] results in increased expression of KLK8 mRNA (PMID 27188386)
- [NOG protein co-treated with Phenylmercuric Acetate co-treated with the compound co-treated with 4-(5-benzo(1,3)dioxol-5-yl-4-pyridin-2-yl-1H-imidazol-2-yl)benzamide] results in decreased expression of KLK8 mRNA (PMID 27188386)
- [NOG protein co-treated with entinostat co-treated with the compound co-treated with 4-(5-benzo(1,3)dioxol-5-yl-4-pyridin-2-yl-1H-imidazol-2-yl)benzamide] results in increased expression of KLKB1 mRNA (PMID 27188386)
- [NOG protein co-treated with Phenylmercuric Acetate co-treated with the compound co-treated with 4-(5-benzo(1,3)dioxol-5-yl-4-pyridin-2-yl-1H-imidazol-2-yl)benzamide] results in increased expression of KLKB1 mRNA (PMID 27188386)
- [NOG protein co-treated with Valproic Acid co-treated with the compound co-treated with 4-(5-benzo(1,3)dioxol-5-yl-4-pyridin-2-yl-1H-imidazol-2-yl)benzamide] results in increased expression of KLKB1 mRNA (PMID 27188386)
- [NOG protein co-treated with entinostat co-treated with the compound co-treated with 4-(5-benzo(1,3)dioxol-5-yl-4-pyridin-2-yl-1H-imidazol-2-yl)benzamide] results in increased expression of KLRG2 mRNA (PMID 27188386)
- [NOG protein co-treated with Panobinostat co-treated with the compound co-treated with 4-(5-benzo(1,3)dioxol-5-yl-4-pyridin-2-yl-1H-imidazol-2-yl)benzamide] results in increased expression of KLRG2 mRNA (PMID 27188386)
- [NOG protein co-treated with Valproic Acid co-treated with the compound co-treated with 4-(5-benzo(1,3)dioxol-5-yl-4-pyridin-2-yl-1H-imidazol-2-yl)benzamide] results in increased expression of KLRG2 mRNA (PMID 27188386)
- [NOG protein co-treated with p-Chloromercuribenzoic Acid co-treated with the compound co-treated with 4-(5-benzo(1,3)dioxol-5-yl-4-pyridin-2-yl-1H-imidazol-2-yl)benzamide] results in decreased expression of KMT2A mRNA (PMID 27188386)
- [NOG protein co-treated with Phenylmercuric Acetate co-treated with the compound co-treated with 4-(5-benzo(1,3)dioxol-5-yl-4-pyridin-2-yl-1H-imidazol-2-yl)benzamide] results in decreased expression of KMT2A mRNA (PMID 27188386)
- [NOG protein co-treated with trichostatin A co-treated with the compound co-treated with 4-(5-benzo(1,3)dioxol-5-yl-4-pyridin-2-yl-1H-imidazol-2-yl)benzamide] results in decreased expression of KMT2A mRNA (PMID 27188386)
- [NOG protein co-treated with Valproic Acid co-treated with the compound co-treated with 4-(5-benzo(1,3)dioxol-5-yl-4-pyridin-2-yl-1H-imidazol-2-yl)benzamide] results in decreased expression of KMT2A mRNA (PMID 27188386)
- [NOG protein co-treated with methylmercuric chloride co-treated with the compound co-treated with 4-(5-benzo(1,3)dioxol-5-yl-4-pyridin-2-yl-1H-imidazol-2-yl)benzamide] results in increased expression of KMT2D mRNA (PMID 27188386)
- [NOG protein co-treated with Phenylmercuric Acetate co-treated with the compound co-treated with 4-(5-benzo(1,3)dioxol-5-yl-4-pyridin-2-yl-1H-imidazol-2-yl)benzamide] results in decreased expression of KMT5B mRNA (PMID 27188386)
- [NOG protein co-treated with Valproic Acid co-treated with the compound co-treated with 4-(5-benzo(1,3)dioxol-5-yl-4-pyridin-2-yl-1H-imidazol-2-yl)benzamide] results in decreased expression of KMT5B mRNA (PMID 27188386)
- [NOG protein co-treated with mercuric bromide co-treated with the compound co-treated with 4-(5-benzo(1,3)dioxol-5-yl-4-pyridin-2-yl-1H-imidazol-2-yl)benzamide] results in decreased expression of KNDC1 mRNA (PMID 27188386)
- [NOG protein co-treated with Phenylmercuric Acetate co-treated with the compound co-treated with 4-(5-benzo(1,3)dioxol-5-yl-4-pyridin-2-yl-1H-imidazol-2-yl)benzamide] results in decreased expression of KNDC1 mRNA (PMID 27188386)
- [NOG protein co-treated with trichostatin A co-treated with the compound co-treated with 4-(5-benzo(1,3)dioxol-5-yl-4-pyridin-2-yl-1H-imidazol-2-yl)benzamide] results in decreased expression of KNL1 mRNA (PMID 27188386)
- [NOG protein co-treated with Phenylmercuric Acetate co-treated with the compound co-treated with 4-(5-benzo(1,3)dioxol-5-yl-4-pyridin-2-yl-1H-imidazol-2-yl)benzamide] results in decreased expression of KNOP1 mRNA (PMID 27188386)
- [NOG protein co-treated with Phenylmercuric Acetate co-treated with the compound co-treated with 4-(5-benzo(1,3)dioxol-5-yl-4-pyridin-2-yl-1H-imidazol-2-yl)benzamide] results in increased expression of KPNA1 mRNA (PMID 27188386)
- [NOG protein co-treated with trichostatin A co-treated with the compound co-treated with 4-(5-benzo(1,3)dioxol-5-yl-4-pyridin-2-yl-1H-imidazol-2-yl)benzamide] results in decreased expression of KPNA5 mRNA (PMID 27188386)
- [NOG protein co-treated with Valproic Acid co-treated with the compound co-treated with 4-(5-benzo(1,3)dioxol-5-yl-4-pyridin-2-yl-1H-imidazol-2-yl)benzamide] results in decreased expression of KPNA5 mRNA (PMID 27188386)
- [NOG protein co-treated with mercuric bromide co-treated with the compound co-treated with 4-(5-benzo(1,3)dioxol-5-yl-4-pyridin-2-yl-1H-imidazol-2-yl)benzamide] results in decreased expression of KRAS mRNA (PMID 27188386)
- [NOG protein co-treated with p-Chloromercuribenzoic Acid co-treated with the compound co-treated with 4-(5-benzo(1,3)dioxol-5-yl-4-pyridin-2-yl-1H-imidazol-2-yl)benzamide] results in decreased expression of KRAS mRNA (PMID 27188386)
- [NOG protein co-treated with entinostat co-treated with the compound co-treated with 4-(5-benzo(1,3)dioxol-5-yl-4-pyridin-2-yl-1H-imidazol-2-yl)benzamide] results in increased expression of KREMEN1 mRNA (PMID 27188386)
- [NOG protein co-treated with Panobinostat co-treated with the compound co-treated with 4-(5-benzo(1,3)dioxol-5-yl-4-pyridin-2-yl-1H-imidazol-2-yl)benzamide] results in increased expression of KREMEN1 mRNA (PMID 27188386)
- [NOG protein co-treated with Valproic Acid co-treated with the compound co-treated with 4-(5-benzo(1,3)dioxol-5-yl-4-pyridin-2-yl-1H-imidazol-2-yl)benzamide] results in increased expression of KREMEN1 mRNA (PMID 27188386)
- [NOG protein co-treated with Phenylmercuric Acetate co-treated with the compound co-treated with 4-(5-benzo(1,3)dioxol-5-yl-4-pyridin-2-yl-1H-imidazol-2-yl)benzamide] results in increased expression of KRT17 mRNA (PMID 27188386)
- [NOG protein co-treated with belinostat co-treated with the compound co-treated with 4-(5-benzo(1,3)dioxol-5-yl-4-pyridin-2-yl-1H-imidazol-2-yl)benzamide] results in increased expression of KRT18 mRNA (PMID 27188386)
- [NOG protein co-treated with entinostat co-treated with the compound co-treated with 4-(5-benzo(1,3)dioxol-5-yl-4-pyridin-2-yl-1H-imidazol-2-yl)benzamide] results in increased expression of KRT18 mRNA (PMID 27188386)
- [NOG protein co-treated with mercuric bromide co-treated with the compound co-treated with 4-(5-benzo(1,3)dioxol-5-yl-4-pyridin-2-yl-1H-imidazol-2-yl)benzamide] results in increased expression of KRT18 mRNA (PMID 27188386)
- [NOG protein co-treated with Panobinostat co-treated with the compound co-treated with 4-(5-benzo(1,3)dioxol-5-yl-4-pyridin-2-yl-1H-imidazol-2-yl)benzamide] results in increased expression of KRT18 mRNA (PMID 27188386)
- [NOG protein co-treated with p-Chloromercuribenzoic Acid co-treated with the compound co-treated with 4-(5-benzo(1,3)dioxol-5-yl-4-pyridin-2-yl-1H-imidazol-2-yl)benzamide] results in increased expression of KRT18 mRNA (PMID 27188386)
- [NOG protein co-treated with Phenylmercuric Acetate co-treated with the compound co-treated with 4-(5-benzo(1,3)dioxol-5-yl-4-pyridin-2-yl-1H-imidazol-2-yl)benzamide] results in increased expression of KRT18 mRNA (PMID 27188386)
- [NOG protein co-treated with trichostatin A co-treated with the compound co-treated with 4-(5-benzo(1,3)dioxol-5-yl-4-pyridin-2-yl-1H-imidazol-2-yl)benzamide] results in increased expression of KRT18 mRNA (PMID 27188386)
- [NOG protein co-treated with Valproic Acid co-treated with the compound co-treated with 4-(5-benzo(1,3)dioxol-5-yl-4-pyridin-2-yl-1H-imidazol-2-yl)benzamide] results in increased expression of KRT18 mRNA (PMID 27188386)
- [NOG protein co-treated with Panobinostat co-treated with the compound co-treated with 4-(5-benzo(1,3)dioxol-5-yl-4-pyridin-2-yl-1H-imidazol-2-yl)benzamide] results in increased expression of KRT19 mRNA (PMID 27188386)
- [NOG protein co-treated with Phenylmercuric Acetate co-treated with the compound co-treated with 4-(5-benzo(1,3)dioxol-5-yl-4-pyridin-2-yl-1H-imidazol-2-yl)benzamide] results in increased expression of KRT19 mRNA (PMID 27188386)
- [NOG protein co-treated with Valproic Acid co-treated with the compound co-treated with 4-(5-benzo(1,3)dioxol-5-yl-4-pyridin-2-yl-1H-imidazol-2-yl)benzamide] results in increased expression of KRT19 mRNA (PMID 27188386)
- [NOG protein co-treated with Valproic Acid co-treated with the compound co-treated with 4-(5-benzo(1,3)dioxol-5-yl-4-pyridin-2-yl-1H-imidazol-2-yl)benzamide] results in increased expression of KRT222 mRNA (PMID 27188386)
- [NOG protein co-treated with Valproic Acid co-treated with the compound co-treated with 4-(5-benzo(1,3)dioxol-5-yl-4-pyridin-2-yl-1H-imidazol-2-yl)benzamide] results in increased expression of KRT23 mRNA (PMID 27188386)
- [NOG protein co-treated with entinostat co-treated with the compound co-treated with 4-(5-benzo(1,3)dioxol-5-yl-4-pyridin-2-yl-1H-imidazol-2-yl)benzamide] results in increased expression of KRT7 mRNA (PMID 27188386)
- [NOG protein co-treated with Phenylmercuric Acetate co-treated with the compound co-treated with 4-(5-benzo(1,3)dioxol-5-yl-4-pyridin-2-yl-1H-imidazol-2-yl)benzamide] results in increased expression of KRT7 mRNA (PMID 27188386)
- [NOG protein co-treated with Valproic Acid co-treated with the compound co-treated with 4-(5-benzo(1,3)dioxol-5-yl-4-pyridin-2-yl-1H-imidazol-2-yl)benzamide] results in increased expression of KRT7 mRNA (PMID 27188386)
- [NOG protein co-treated with entinostat co-treated with the compound co-treated with 4-(5-benzo(1,3)dioxol-5-yl-4-pyridin-2-yl-1H-imidazol-2-yl)benzamide] results in increased expression of KRT8 mRNA (PMID 27188386)
- [NOG protein co-treated with mercuric bromide co-treated with the compound co-treated with 4-(5-benzo(1,3)dioxol-5-yl-4-pyridin-2-yl-1H-imidazol-2-yl)benzamide] results in increased expression of KRT8 mRNA (PMID 27188386)
- [NOG protein co-treated with Panobinostat co-treated with the compound co-treated with 4-(5-benzo(1,3)dioxol-5-yl-4-pyridin-2-yl-1H-imidazol-2-yl)benzamide] results in increased expression of KRT8 mRNA (PMID 27188386)
- [NOG protein co-treated with p-Chloromercuribenzoic Acid co-treated with the compound co-treated with 4-(5-benzo(1,3)dioxol-5-yl-4-pyridin-2-yl-1H-imidazol-2-yl)benzamide] results in increased expression of KRT8 mRNA (PMID 27188386)
- [NOG protein co-treated with Phenylmercuric Acetate co-treated with the compound co-treated with 4-(5-benzo(1,3)dioxol-5-yl-4-pyridin-2-yl-1H-imidazol-2-yl)benzamide] results in increased expression of KRT8 mRNA (PMID 27188386)
- [NOG protein co-treated with trichostatin A co-treated with the compound co-treated with 4-(5-benzo(1,3)dioxol-5-yl-4-pyridin-2-yl-1H-imidazol-2-yl)benzamide] results in increased expression of KRT8 mRNA (PMID 27188386)
- [NOG protein co-treated with Valproic Acid co-treated with the compound co-treated with 4-(5-benzo(1,3)dioxol-5-yl-4-pyridin-2-yl-1H-imidazol-2-yl)benzamide] results in increased expression of KRT8 mRNA (PMID 27188386)
- [NOG protein co-treated with Mercuric Chloride co-treated with the compound co-treated with 4-(5-benzo(1,3)dioxol-5-yl-4-pyridin-2-yl-1H-imidazol-2-yl)benzamide] results in decreased expression of KRTAP1-5 mRNA (PMID 27188386)
- [NOG protein co-treated with Phenylmercuric Acetate co-treated with the compound co-treated with 4-(5-benzo(1,3)dioxol-5-yl-4-pyridin-2-yl-1H-imidazol-2-yl)benzamide] results in increased expression of KSR1 mRNA (PMID 27188386)
- [NOG protein co-treated with Phenylmercuric Acetate co-treated with the compound co-treated with 4-(5-benzo(1,3)dioxol-5-yl-4-pyridin-2-yl-1H-imidazol-2-yl)benzamide] results in decreased expression of KSR2 mRNA (PMID 27188386)
- [NOG protein co-treated with Phenylmercuric Acetate co-treated with the compound co-treated with 4-(5-benzo(1,3)dioxol-5-yl-4-pyridin-2-yl-1H-imidazol-2-yl)benzamide] results in increased expression of KTN1 mRNA (PMID 27188386)
- [NOG protein co-treated with Phenylmercuric Acetate co-treated with the compound co-treated with 4-(5-benzo(1,3)dioxol-5-yl-4-pyridin-2-yl-1H-imidazol-2-yl)benzamide] results in increased expression of KYNU mRNA (PMID 27188386)
- [NOG protein co-treated with Valproic Acid co-treated with the compound co-treated with 4-(5-benzo(1,3)dioxol-5-yl-4-pyridin-2-yl-1H-imidazol-2-yl)benzamide] results in increased expression of KYNU mRNA (PMID 27188386)
- [NOG protein co-treated with entinostat co-treated with the compound co-treated with 4-(5-benzo(1,3)dioxol-5-yl-4-pyridin-2-yl-1H-imidazol-2-yl)benzamide] results in increased expression of L1CAM mRNA (PMID 27188386)
- [NOG protein co-treated with methylmercuric chloride co-treated with the compound co-treated with 4-(5-benzo(1,3)dioxol-5-yl-4-pyridin-2-yl-1H-imidazol-2-yl)benzamide] results in increased expression of L1CAM mRNA (PMID 27188386)
- [NOG protein co-treated with Panobinostat co-treated with the compound co-treated with 4-(5-benzo(1,3)dioxol-5-yl-4-pyridin-2-yl-1H-imidazol-2-yl)benzamide] results in increased expression of L1CAM mRNA (PMID 27188386)
- [NOG protein co-treated with Phenylmercuric Acetate co-treated with the compound co-treated with 4-(5-benzo(1,3)dioxol-5-yl-4-pyridin-2-yl-1H-imidazol-2-yl)benzamide] results in increased expression of L1CAM mRNA (PMID 27188386)
- [NOG protein co-treated with trichostatin A co-treated with the compound co-treated with 4-(5-benzo(1,3)dioxol-5-yl-4-pyridin-2-yl-1H-imidazol-2-yl)benzamide] results in increased expression of L1CAM mRNA (PMID 27188386)
- [NOG protein co-treated with Valproic Acid co-treated with the compound co-treated with 4-(5-benzo(1,3)dioxol-5-yl-4-pyridin-2-yl-1H-imidazol-2-yl)benzamide] results in increased expression of L1CAM mRNA (PMID 27188386)
- [NOG protein co-treated with entinostat co-treated with the compound co-treated with 4-(5-benzo(1,3)dioxol-5-yl-4-pyridin-2-yl-1H-imidazol-2-yl)benzamide] results in increased expression of L1TD1 mRNA (PMID 27188386)
- [NOG protein co-treated with Phenylmercuric Acetate co-treated with the compound co-treated with 4-(5-benzo(1,3)dioxol-5-yl-4-pyridin-2-yl-1H-imidazol-2-yl)benzamide] results in decreased expression of L1TD1 mRNA (PMID 27188386)
- [NOG protein co-treated with trichostatin A co-treated with the compound co-treated with 4-(5-benzo(1,3)dioxol-5-yl-4-pyridin-2-yl-1H-imidazol-2-yl)benzamide] results in increased expression of L1TD1 mRNA (PMID 27188386)
- [NOG protein co-treated with Valproic Acid co-treated with the compound co-treated with 4-(5-benzo(1,3)dioxol-5-yl-4-pyridin-2-yl-1H-imidazol-2-yl)benzamide] results in increased expression of L1TD1 mRNA (PMID 27188386)
- [NOG protein co-treated with Vorinostat co-treated with the compound co-treated with 4-(5-benzo(1,3)dioxol-5-yl-4-pyridin-2-yl-1H-imidazol-2-yl)benzamide] results in increased expression of L1TD1 mRNA (PMID 27188386)
- [NOG protein co-treated with Mercuric Chloride co-treated with the compound co-treated with 4-(5-benzo(1,3)dioxol-5-yl-4-pyridin-2-yl-1H-imidazol-2-yl)benzamide] results in increased expression of L2HGDH mRNA (PMID 27188386)
- [NOG protein co-treated with trichostatin A co-treated with the compound co-treated with 4-(5-benzo(1,3)dioxol-5-yl-4-pyridin-2-yl-1H-imidazol-2-yl)benzamide] results in decreased expression of L3MBTL1 mRNA (PMID 27188386)
- [NOG protein co-treated with Valproic Acid co-treated with the compound co-treated with 4-(5-benzo(1,3)dioxol-5-yl-4-pyridin-2-yl-1H-imidazol-2-yl)benzamide] results in decreased expression of L3MBTL1 mRNA (PMID 27188386)
- [NOG protein co-treated with entinostat co-treated with the compound co-treated with 4-(5-benzo(1,3)dioxol-5-yl-4-pyridin-2-yl-1H-imidazol-2-yl)benzamide] results in increased expression of LACC1 mRNA (PMID 27188386)
- [NOG protein co-treated with mercuric bromide co-treated with the compound co-treated with 4-(5-benzo(1,3)dioxol-5-yl-4-pyridin-2-yl-1H-imidazol-2-yl)benzamide] results in increased expression of LACC1 mRNA (PMID 27188386)
- [NOG protein co-treated with Panobinostat co-treated with the compound co-treated with 4-(5-benzo(1,3)dioxol-5-yl-4-pyridin-2-yl-1H-imidazol-2-yl)benzamide] results in increased expression of LACC1 mRNA (PMID 27188386)
- [NOG protein co-treated with Phenylmercuric Acetate co-treated with the compound co-treated with 4-(5-benzo(1,3)dioxol-5-yl-4-pyridin-2-yl-1H-imidazol-2-yl)benzamide] results in increased expression of LACC1 mRNA (PMID 27188386)
- [NOG protein co-treated with trichostatin A co-treated with the compound co-treated with 4-(5-benzo(1,3)dioxol-5-yl-4-pyridin-2-yl-1H-imidazol-2-yl)benzamide] results in increased expression of LACC1 mRNA (PMID 27188386)
- [NOG protein co-treated with Valproic Acid co-treated with the compound co-treated with 4-(5-benzo(1,3)dioxol-5-yl-4-pyridin-2-yl-1H-imidazol-2-yl)benzamide] results in increased expression of LACC1 mRNA (PMID 27188386)
- [NOG protein co-treated with belinostat co-treated with the compound co-treated with 4-(5-benzo(1,3)dioxol-5-yl-4-pyridin-2-yl-1H-imidazol-2-yl)benzamide] results in increased expression of LACTB mRNA (PMID 27188386)
- [NOG protein co-treated with entinostat co-treated with the compound co-treated with 4-(5-benzo(1,3)dioxol-5-yl-4-pyridin-2-yl-1H-imidazol-2-yl)benzamide] results in increased expression of LACTB mRNA (PMID 27188386)
- [NOG protein co-treated with mercuric bromide co-treated with the compound co-treated with 4-(5-benzo(1,3)dioxol-5-yl-4-pyridin-2-yl-1H-imidazol-2-yl)benzamide] results in increased expression of LACTB mRNA (PMID 27188386)
- [NOG protein co-treated with Panobinostat co-treated with the compound co-treated with 4-(5-benzo(1,3)dioxol-5-yl-4-pyridin-2-yl-1H-imidazol-2-yl)benzamide] results in increased expression of LACTB mRNA (PMID 27188386)
- [NOG protein co-treated with Phenylmercuric Acetate co-treated with the compound co-treated with 4-(5-benzo(1,3)dioxol-5-yl-4-pyridin-2-yl-1H-imidazol-2-yl)benzamide] results in increased expression of LACTB mRNA (PMID 27188386)
- [NOG protein co-treated with trichostatin A co-treated with the compound co-treated with 4-(5-benzo(1,3)dioxol-5-yl-4-pyridin-2-yl-1H-imidazol-2-yl)benzamide] results in increased expression of LACTB mRNA (PMID 27188386)
- [NOG protein co-treated with Valproic Acid co-treated with the compound co-treated with 4-(5-benzo(1,3)dioxol-5-yl-4-pyridin-2-yl-1H-imidazol-2-yl)benzamide] results in increased expression of LACTB mRNA (PMID 27188386)
- [NOG protein co-treated with Phenylmercuric Acetate co-treated with the compound co-treated with 4-(5-benzo(1,3)dioxol-5-yl-4-pyridin-2-yl-1H-imidazol-2-yl)benzamide] results in decreased expression of LAGE3 mRNA (PMID 27188386)
- [NOG protein co-treated with Panobinostat co-treated with the compound co-treated with 4-(5-benzo(1,3)dioxol-5-yl-4-pyridin-2-yl-1H-imidazol-2-yl)benzamide] results in increased expression of LAMA2 mRNA (PMID 27188386)
- [NOG protein co-treated with Valproic Acid co-treated with the compound co-treated with 4-(5-benzo(1,3)dioxol-5-yl-4-pyridin-2-yl-1H-imidazol-2-yl)benzamide] results in increased expression of LAMA2 mRNA (PMID 27188386)
- [NOG protein co-treated with belinostat co-treated with the compound co-treated with 4-(5-benzo(1,3)dioxol-5-yl-4-pyridin-2-yl-1H-imidazol-2-yl)benzamide] results in increased expression of LAMA4 mRNA (PMID 27188386)
- [NOG protein co-treated with Panobinostat co-treated with the compound co-treated with 4-(5-benzo(1,3)dioxol-5-yl-4-pyridin-2-yl-1H-imidazol-2-yl)benzamide] results in increased expression of LAMA4 mRNA (PMID 27188386)
- [NOG protein co-treated with trichostatin A co-treated with the compound co-treated with 4-(5-benzo(1,3)dioxol-5-yl-4-pyridin-2-yl-1H-imidazol-2-yl)benzamide] results in increased expression of LAMA4 mRNA (PMID 27188386)
- [NOG protein co-treated with Vorinostat co-treated with the compound co-treated with 4-(5-benzo(1,3)dioxol-5-yl-4-pyridin-2-yl-1H-imidazol-2-yl)benzamide] results in increased expression of LAMA4 mRNA (PMID 27188386)
- [NOG protein co-treated with Phenylmercuric Acetate co-treated with the compound co-treated with 4-(5-benzo(1,3)dioxol-5-yl-4-pyridin-2-yl-1H-imidazol-2-yl)benzamide] results in increased expression of LAMA5 mRNA (PMID 27188386)
- [NOG protein co-treated with Phenylmercuric Acetate co-treated with the compound co-treated with 4-(5-benzo(1,3)dioxol-5-yl-4-pyridin-2-yl-1H-imidazol-2-yl)benzamide] results in increased expression of LAMB1 mRNA (PMID 27188386)
- [NOG protein co-treated with Valproic Acid co-treated with the compound co-treated with 4-(5-benzo(1,3)dioxol-5-yl-4-pyridin-2-yl-1H-imidazol-2-yl)benzamide] results in decreased expression of LAMB2P1 mRNA (PMID 27188386)
- [NOG protein co-treated with mercuric bromide co-treated with the compound co-treated with 4-(5-benzo(1,3)dioxol-5-yl-4-pyridin-2-yl-1H-imidazol-2-yl)benzamide] results in increased expression of LAMC2 mRNA (PMID 27188386)
- [NOG protein co-treated with Panobinostat co-treated with the compound co-treated with 4-(5-benzo(1,3)dioxol-5-yl-4-pyridin-2-yl-1H-imidazol-2-yl)benzamide] results in increased expression of LAMC2 mRNA (PMID 27188386)
- [NOG protein co-treated with Phenylmercuric Acetate co-treated with the compound co-treated with 4-(5-benzo(1,3)dioxol-5-yl-4-pyridin-2-yl-1H-imidazol-2-yl)benzamide] results in increased expression of LAMC2 mRNA (PMID 27188386)
- [NOG protein co-treated with trichostatin A co-treated with the compound co-treated with 4-(5-benzo(1,3)dioxol-5-yl-4-pyridin-2-yl-1H-imidazol-2-yl)benzamide] results in increased expression of LAMC2 mRNA (PMID 27188386)
- [NOG protein co-treated with Valproic Acid co-treated with the compound co-treated with 4-(5-benzo(1,3)dioxol-5-yl-4-pyridin-2-yl-1H-imidazol-2-yl)benzamide] results in increased expression of LAMC2 mRNA (PMID 27188386)
- [NOG protein co-treated with entinostat co-treated with the compound co-treated with 4-(5-benzo(1,3)dioxol-5-yl-4-pyridin-2-yl-1H-imidazol-2-yl)benzamide] results in increased expression of LAMC3 mRNA (PMID 27188386)
- [NOG protein co-treated with Valproic Acid co-treated with the compound co-treated with 4-(5-benzo(1,3)dioxol-5-yl-4-pyridin-2-yl-1H-imidazol-2-yl)benzamide] results in increased expression of LAMP1 mRNA (PMID 27188386)
- [NOG protein co-treated with entinostat co-treated with the compound co-treated with 4-(5-benzo(1,3)dioxol-5-yl-4-pyridin-2-yl-1H-imidazol-2-yl)benzamide] results in increased expression of LAMP2 mRNA (PMID 27188386)
- [NOG protein co-treated with mercuric bromide co-treated with the compound co-treated with 4-(5-benzo(1,3)dioxol-5-yl-4-pyridin-2-yl-1H-imidazol-2-yl)benzamide] results in increased expression of LAMP2 mRNA (PMID 27188386)
- [NOG protein co-treated with methylmercuric chloride co-treated with the compound co-treated with 4-(5-benzo(1,3)dioxol-5-yl-4-pyridin-2-yl-1H-imidazol-2-yl)benzamide] results in increased expression of LAMP2 mRNA (PMID 27188386)
- [NOG protein co-treated with Panobinostat co-treated with the compound co-treated with 4-(5-benzo(1,3)dioxol-5-yl-4-pyridin-2-yl-1H-imidazol-2-yl)benzamide] results in increased expression of LAMP2 mRNA (PMID 27188386)
- [NOG protein co-treated with Phenylmercuric Acetate co-treated with the compound co-treated with 4-(5-benzo(1,3)dioxol-5-yl-4-pyridin-2-yl-1H-imidazol-2-yl)benzamide] results in increased expression of LAMP2 mRNA (PMID 27188386)
- [NOG protein co-treated with trichostatin A co-treated with the compound co-treated with 4-(5-benzo(1,3)dioxol-5-yl-4-pyridin-2-yl-1H-imidazol-2-yl)benzamide] results in increased expression of LAMP2 mRNA (PMID 27188386)
- [NOG protein co-treated with Valproic Acid co-treated with the compound co-treated with 4-(5-benzo(1,3)dioxol-5-yl-4-pyridin-2-yl-1H-imidazol-2-yl)benzamide] results in increased expression of LAMP2 mRNA (PMID 27188386)
- [NOG protein co-treated with Phenylmercuric Acetate co-treated with the compound co-treated with 4-(5-benzo(1,3)dioxol-5-yl-4-pyridin-2-yl-1H-imidazol-2-yl)benzamide] results in increased expression of LAMP3 mRNA (PMID 27188386)
- [NOG protein co-treated with Valproic Acid co-treated with the compound co-treated with 4-(5-benzo(1,3)dioxol-5-yl-4-pyridin-2-yl-1H-imidazol-2-yl)benzamide] results in increased expression of LAMP3 mRNA (PMID 27188386)
- [NOG protein co-treated with Phenylmercuric Acetate co-treated with the compound co-treated with 4-(5-benzo(1,3)dioxol-5-yl-4-pyridin-2-yl-1H-imidazol-2-yl)benzamide] results in decreased expression of LARGE2 mRNA (PMID 27188386)

Compound: dorsomorphin (MeSH C516138)
